Organism: Actinobacillus succinogenes (strain ATCC 55618 / DSM 22257 / CCUG 43843 / 130Z)

Sub-pathway: malonyl-CoA from acetyl-CoA
Step 1 of 1: Acetyl-coenzyme A carboxylase carboxyl transferase subunit alpha, gene accA (Asuc_1127), UniProt A6VNE6, EC 2.1.3.15
  N(6)-carboxybiotinyl-L-lysyl-[protein] + acetyl-CoA = N(6)-biotinyl-L-lysyl-[protein] + malonyl-CoA [RHEA:54728]
  Location: Cytoplasm
  Function: Component of the acetyl coenzyme A carboxylase (ACC) complex. First, biotin carboxylase catalyzes the carboxylation of biotin on its carrier protein (BCCP) and then the CO(2) group is transferred by the carboxyltransferase to acetyl-CoA to form malonyl-CoA.
  Evidence for the pathway: by sequence model
Step 1 of 1: Acetyl-coenzyme A carboxylase carboxyl transferase subunit beta, gene accD (Asuc_1381), UniProt A6VP44, EC 2.1.3.15
  N(6)-carboxybiotinyl-L-lysyl-[protein] + acetyl-CoA = N(6)-biotinyl-L-lysyl-[protein] + malonyl-CoA [RHEA:54728]
  Cofactors: Zn(2+)
  Location: Cytoplasm
  Evidence for the pathway: by sequence model

Pathway: malonyl-CoA biosynthesis (lipid metabolism) in Actinobacillus succinogenes (strain ATCC 55618 / DSM 22257 / CCUG 43843 / 130Z).
